A glycan

Properties:
Mass: 2880.6
Composition: (Gal)3 (GlcNAc)5 (Man)3 (Neu5Ac)3

This glycan is (Gal)3 (GlcNAc)5 (Man)3 (Neu5Ac)3.
KEGG glycan G01874
